SynGO synapse annotation of Htr7
GO-CAM causal activity model. Organism: Rattus norvegicus.
Rationale: Under the electron microscope, the immunolabelling of 5-HT7 was localized to axons and axon terminals (Figs. 5-8). Axons were primarily thin and unmyelinated, but numerous thin myelinated axons were also observed (Fig. 5A,B). Two main types of axon terminals were observed: large axon terminals, mainly in lamina I, and smaller axon terminals, found preferentially in lamina II. Large axon terminals were long (up to several micrometers) and sinuous (Fig. 5C) or oblong. Axon terminal labelling is rarely associated with the membrane. In small terminals, the staining is often restricted to large granular vesicles containing neuropeptides. It has been suggested that the release of neuropeptides (under sustained primary afferent fiber stimulation) will allow the insertion of the receptor to the membrane.. Experimental description: Experiments were performed on adult Wistar rats in accordance with the European Community Council Directive....
Gene products: Htr7

Annotated activities:
1. activity of Htr7 [electron microscopy, immunodetection assay: PMID 16082681]
   occurs in: presynaptic membrane (part of spinal cord) [PMID 16082681]